MNXR163897: reaction in the MetaNetX namespace

Reaction: a [reduced DsbD protein] (MNXM1089861) [side 1] + an [oxidized DsbG protein] (MNXM1134922) [side 2] = an [oxidized DsbD protein] (MNXM1089865) [side 1] + a [reduced DsbG protein] (MNXM1134912) [side 2]
Mass and charge balanced. Transport between compartments.

The same reaction in each source database:
- MetaCyc DSBD-RXN: an [oxidized DsbG protein] [outside] + a [reduced DsbD protein] [CCO-PM-BAC-NEG] => a [reduced DsbG protein] [outside] + an [oxidized DsbD protein] [CCO-PM-BAC-NEG]
